MNXR178800: TRANS-RXNAVI-26433.ce.brachyexp.IDOSE_IDOSE

Reaction: D-idopyranose (MNXM57103) [side 1] = D-idopyranose (MNXM57103) [side 2]
Mass and charge balanced. Transport between compartments.
Compounds:
- D-idopyranose (MNXM57103; chebi:155878), C6H12O6, charge 0, SMILES OC[C@H]1OC(O)[C@@H](O)[C@H](O)[C@H]1O

The same reaction in each source database:
- ModelSEED rxn29471 (TRANS-RXNAVI-26433.ce.brachyexp.IDOSE_IDOSE): D-Idose [outside] = D-Idose [inside]
